Biosynthesis of Q6402A in Streptomyces violaceusniger

Organism: Streptomyces violaceusniger (NCBI taxon 68280)
Biosynthetic class: NRPS, Type I
Locus: LC535008.1, positions 1-59505. Evidence linking the locus to the compound: Heterologous expression
Annotation: completeness unknown, quality questionable.

Compounds
- Q6402A: C50H61N7O12, 951.4380 Da; class Lipopeptide, Macrocyclic; moieties 2-methyl-1-aminocyclopropanecarboxylic acid; SMILES O=C(NC(C(NC1(C(OC(C(NC(CCCC(C)C)=O)C2=O)C)=O)CC1C)=O)C3=CC=C(O)C=C3)C(CC4=CNC5=C4C=C(O)C=C5)NC(C(CCC(O)=O)NC(C(CC6=CC=CC=C6)N2C)=O)=O; database ids pubchem:153274358

Genes, in cluster order
- orf1 (BCD33669.1; 47 aa, + strand): SGNH/GDSL hydrolase family protein
- orf2 (BCD33670.1; 169 aa, - strand): hypothetical protein
- orf3 (BCD33671.1; 56 aa, - strand): hypothetical protein
- orf4 (BCD33672.1; 408 aa, + strand): pyroglutamyl peptidase
- orf5 (BCD33673.1; 239 aa, - strand): hypothetical protein
- orf6 (BCD33674.1; 302 aa, - strand): virginiamycin B lyase
- orf7 (BCD33675.1; 184 aa, - strand): cell surface receptor IPT/TIG domain-containing protein
- orf8 (BCD33676.1; 339 aa, - strand): NADP-dependent oxidoreductase. predicted role: biosynthetic, additional; domain order PKS_ER
- orf9 (BCD33677.1; 148 aa, + strand): putative MarR-family transcriptional regulator. predicted role: regulatory
- orf10 (BCD33678.1; 248 aa, - strand): hypothetical protein
- orf11 (BCD33679.1; 215 aa, + strand): hypothetical protein
- orf12 (BCD33680.1; 141 aa, - strand): OsmC family protein
- orf13 (BCD33681.1; 221 aa, - strand): histidine phosphatase superfamily. predicted role: biosynthetic, additional
- orf14 (BCD33682.1; 140 aa, - strand): thioredoxin
- orf15 (BCD33683.1; 521 aa, - strand): VCBS repeat-containing protein
- orf16 (BCD33684.1; 294 aa, + strand): AraC family transcriptional regulator. predicted role: regulatory
- orf17 (BCD33685.1; 153 aa, - strand): ABC transporter permease
- orf18 (BCD33686.1; 217 aa, + strand): bacterial regulatory proteins, luxR family. predicted role: regulatory
- orf19 (BCD33687.1; 84 aa, + strand): hypothetical protein
- orf20 (BCD33688.1; 119 aa, - strand): hypothetical protein
- orf21 (BCD33689.1; 367 aa, - strand): c-type cytochrome biogenesis protein CcsB
- orf22 (BCD33690.1; 6185 aa, + strand): non-ribosomal peptide synthetase. predicted role: biosynthetic; domain order Condensation_Starter - AMP-binding - PCP - Condensation_LCL - AMP-binding - nMT - PCP - Condensation_LCL - AMP-binding - PCP - Condensation_LCL - AMP-binding - PCP - Condensation_LCL - AMP-binding - PCP - Epimerization - TIGR01720
- orf23 (BCD33691.1; 1312 aa, + strand): non-ribosomal peptide synthetase. predicted role: biosynthetic; domain order NRPS-COM_Nterm - Cglyc - AMP-binding - PCP - Thioesterase
- orf24 (BCD33692.1; 72 aa, + strand): putative MbtH-like protein. predicted role: biosynthetic, additional
- orf25 (BCD33693.1; 478 aa, + strand): tryptophan 2,3-dioxygenase
- orf26 (BCD33694.1; 368 aa, - strand): FMN-dependent dehydrogenase
- orf27 (BCD33695.1; 357 aa, - strand): 4-hydroxyphenylpyruvate dioxygenase
- orf28 (BCD33696.1; 442 aa, - strand): (S)-3,5-dihydroxyphenylglycine transaminase. predicted role: biosynthetic, additional; domain order Aminotran_1_2
- orf29 (BCD33697.1; 640 aa, + strand): B12-binding domain-containing radical SAM protein. predicted role: biosynthetic, additional; domains PF04055
- orf30 (BCD33698.1; 403 aa, + strand): aminotransferase class I/II-fold pyridoxal phosphate-dependent enzyme. predicted role: biosynthetic, additional; domain order Aminotran_1_2
- orf31 (BCD33699.1; 137 aa, + strand): glyoxalase
- orf32 (BCD33700.1; 95 aa, + strand): transposase
- orf33 (BCD33701.1; 448 aa, + strand): ISL3 family transposase. predicted role: other
- orf34 (BCD33702.1; 351 aa, + strand): zinc ribbon domain-containing protein
- orf35 (BCD33703.1; 117 aa, - strand): hypothetical protein
- orf36 (BCD33704.1; 375 aa, - strand): hypothetical protein
- orf37 (BCD33705.1; 68 aa, - strand): hypothetical protein
- orf38 (BCD33706.1; 357 aa, + strand): hypothetical protein
- orf39 (BCD33707.1; 76 aa, + strand): DUF3137 domain-containing protein
- orf40 (BCD33708.1; 524 aa, + strand): site-specific integrase. predicted role: other

References: PMID 32429436, doi:10.3390/biom10050775